Candidate Homo sapiens genes, from OCR of the figure and alias matching: CCRL2, SMAD2, SMAD3, SMAD4

Caption: Possible mechanism whereby chemerin administration may affect the TGF-β1/Smads/CTGF pathway to enhance ECM production, which is the key to promote and develop DKD. Three receptors of chemerin: ChemR23, CCRL2, GPR1. TGF-β1: transforming growth factor β1; CTGF: connective tissue growth factor; ECM: extracellular matrix.
Paper: Promotion of chemerin in rat diabetic kidney disease through enhancement of TGF-β1/Smads/CTGF pathway. Weiwei Wang, et al. Am J Transl Res. 2021;13(9):10206-10217. PMC8507004, F7
Pathway figure: Promotion of chemerin in rat diabetic kidney disease through enhancement of TGFB1/Smads/CTGF pathway
